Organism: Homo sapiens
Source: HPA subcellular, additional location

Members (2):
- OCRL, WDR83

Category: Basal body;Centriolar satellite;Cytosol